Biosynthesis of secondary metabolites (KEGG pathway; reactions matched in BKMS-react) (part 4 of 17)

- diaminopimelate dehydrogenase (EC 1.4.1.16): meso-2,6-diaminoheptanedioate + H2O + NADP+ = L-2-amino-6-oxoheptanedioate + NH3 + NADPH + H+
   note: natural substrates
   ids: KEGG R02755; MetaCyc DIAMINOPIMELATE-DEHYDROGENASE-RXN; BRENDA BR36864
- glycine dehydrogenase (cyanide-forming) (EC 1.4.99.5): glycine + 2 acceptor = hydrogen cyanide + CO2 + 2 reduced acceptor
   note: natural substrates, generic
   ids: KEGG R00374,R05704; MetaCyc 1.4.99.5-RXN; BRENDA BR36887
- ephedrine dehydrogenase (EC 1.5.1.18): (-)-ephedrine + NAD+ = (R)-2-methylimino-1-phenylpropan-1-ol + NADH + H+
   note: natural substrates
   ids: KEGG R03614; MetaCyc EPHEDRINE-DEHYDROGENASE-RXN; BRENDA BR36893
- pyrroline-5-carboxylate reductase (EC 1.5.1.2) [Homo sapiens PYCR1, PYCR2, PYCR3; Mus musculus Pycr1, Pycr2, Pycr3; Saccharomyces cerevisiae S288C PRO3; Escherichia coli K-12 proC; Arabidopsis thaliana PROC1; Bacillus subtilis subsp. subtilis str. 168 proH, proI, proG]: L-proline + NADP+ = 1-pyrroline-5-carboxylate + NADPH + H+
   note: NADH (see R01248); natural substrates
   ids: KEGG R01251; MetaCyc PYRROLINECARBREDUCT-RXN; SABIO-RK 1470; BRENDA BR36895
- L-glutamate gamma-semialdehyde dehydrogenase (EC 1.2.1.88) [Homo sapiens ALDH4A1; Mus musculus Aldh4a1; Saccharomyces cerevisiae S288C PUT2; Escherichia coli K-12 putA; Arabidopsis thaliana ALDH12A1; Bacillus subtilis subsp. subtilis str. 168 putC, rocA]; pyrroline-5-carboxylate reductase (EC 1.5.1.2) [Homo sapiens PYCR1, PYCR2, PYCR3; Mus musculus Pycr1, Pycr2, Pycr3; Saccharomyces cerevisiae S288C PRO3; Escherichia coli K-12 proC; Arabidopsis thaliana PROC1; Bacillus subtilis subsp. subtilis str. 168 proH, proI, proG]; methylenetetrahydrofolate reductase [NAD(P)H] (EC 1.5.1.20) [Saccharomyces cerevisiae S288C MET12; Bacillus subtilis subsp. subtilis str. 168 yitJ]; proline dehydrogenase (EC 1.5.5.2) [Homo sapiens PRODH2, PRODH; Mus musculus Prodh2, Prodh; Saccharomyces cerevisiae S288C PUT1; Escherichia coli K-12 putA; Arabidopsis thaliana POX1, POX2; Bacillus subtilis subsp. subtilis str. 168 fadM, putB]: L-proline + NAD+ = 1-pyrroline-5-carboxylate + NADH + H+
   note: NADPH (see R01251); natural substrates
   ids: KEGG R01248; MetaCyc PYRROLINECARBREDUCT-RXN_WOP; SABIO-RK 1468; BRENDA BR36895_WOP,BS439688
- phenol 2-monooxygenase (NADPH) (EC 1.14.13.7); rubredoxin-NAD(P)+ reductase (EC 1.18.1.4);  (EC 1.5.1); flavin reductase (NADPH) (EC 1.5.1.30) [Homo sapiens BLVRB; Mus musculus Blvrb]; flavin reductase (NADH) (EC 1.5.1.36); FAD reductase (NADH) (EC 1.5.1.37); FMN reductase (NADPH) (EC 1.5.1.38) [Saccharomyces cerevisiae S288C ARO2; Escherichia coli K-12 ssuE; Bacillus subtilis subsp. subtilis str. 168 nfrA1]; FMN reductase [NAD(P)H] (EC 1.5.1.39) [Saccharomyces cerevisiae S288C LOT6; Bacillus subtilis subsp. subtilis str. 168 nfrA2]; riboflavin reductase [NAD(P)H] (EC 1.5.1.41) [Escherichia coli K-12 fre]; FMN reductase (NADH) (EC 1.5.1.42) [Escherichia coli K-12 rutF]: FMNH2 + NAD+ = FMN + NADH + H+
   note: see R05706 (NADPH); natural substrates
   ids: KEGG R05705; MetaCyc FMNREDUCT-RXN_WOP,RXN-9510; SABIO-RK 5301; BRENDA BR36899_WOP
- saccharopine dehydrogenase (NADP+, L-lysine-forming) (EC 1.5.1.8) [Homo sapiens AASS; Mus musculus Aass; Arabidopsis thaliana LKR/SDH]: N6-(L-1,3-dicarboxypropyl)-L-lysine + NADP+ + H2O = L-lysine + 2-oxoglutarate + NADPH + H+
   note: natural substrates
   ids: KEGG R00716; MetaCyc 1.5.1.8-RXN; SABIO-RK 1088; BRENDA BR36904
- 2-C-methyl-D-erythritol 4-phosphate cytidylyltransferase (EC 2.7.7.60) [Escherichia coli K-12 ispD; Arabidopsis thaliana ISPD; Bacillus subtilis subsp. subtilis str. 168 ispD]: CTP + 2-C-methyl-D-erythritol 4-phosphate = diphosphate + 4-(cytidine 5'-diphospho)-2-C-methyl-D-erythritol
   note: natural substrates
   ids: KEGG R05633; MetaCyc 2.7.7.60-RXN; SABIO-RK 5231; BRENDA BR36947
- reticuline oxidase (EC 1.21.3.3): (S)-reticuline + O2 = (S)-scoulerine + H2O2
   note: natural substrates
   ids: KEGG R03831; MetaCyc RETICULINE-OXIDASE-RXN; BRENDA BR36965
- phosphatidylcholine synthase (EC 2.7.8.24): CDP-diacylglycerol + choline = CMP + phosphatidylcholine
   note: natural substrates, generic
   ids: KEGG R05794; MetaCyc 2.7.8.24-RXN; BRENDA BR37018
- 6-phosphofructokinase (EC 2.7.1.11) [Homo sapiens PFKL, PFKM, PFKP; Mus musculus Pfkl, Pfkm, Pfkp; Saccharomyces cerevisiae S288C PFK1, PFK2; Escherichia coli K-12 pfkA, pfkB; Arabidopsis thaliana PFK1, PFK2, PFK3, PFK4, PFK5, PFK6, PFK7; Bacillus subtilis subsp. subtilis str. 168 pfkA]; ADP-specific phosphofructokinase (EC 2.7.1.146): ADP + D-fructose 6-phosphate = AMP + D-fructose 1,6-bisphosphate
   note: natural substrates
   ids: KEGG R05805,R09084; MetaCyc R302-RXN; BRENDA BR37044
- columbamine oxidase (EC 1.21.3.2): 2 columbamine + O2 = 2 berberine + 2 H2O
   note: natural substrates
   ids: KEGG R00044; MetaCyc COLUMBAMINE-OXIDASE-RXN; BRENDA BR37078
- 1-deoxy-D-xylulose-5-phosphate synthase (EC 2.2.1.7) [Escherichia coli K-12 dxs; Arabidopsis thaliana DXS; Bacillus subtilis subsp. subtilis str. 168 dxs]: pyruvate + D-glyceraldehyde 3-phosphate = 1-deoxy-D-xylulose 5-phosphate + CO2
   note: natural substrates
   ids: KEGG R05636; MetaCyc DXS-RXN; SABIO-RK 5234; BRENDA BR37092,BS260856
- pyruvate decarboxylase (EC 4.1.1.1) [Arabidopsis thaliana PDC1, PDC2, PDC3, PDC4]; acetolactate synthase (EC 2.2.1.6) [Saccharomyces cerevisiae S288C ILV2; Escherichia coli K-12 ilvB, ilvG, ilvH, ilvI, ilvM, ilvN; Arabidopsis thaliana ALS; Bacillus subtilis subsp. subtilis str. 168 ilvB, ilvH, alsS]: 2 pyruvate = 2-acetolactate + CO2
   note: TPP-dependent enzymatic reaction (R00014+R03050); TPP-dependent enzymatic reaction (R00014+R04672); natural substrates
   ids: KEGG R00006,R00226; MetaCyc ACETOLACTSYN-RXN; SABIO-RK 6473,749; BRENDA BR37100,BS386675
-  (EC 1.13.11); stizolobate synthase (EC 1.13.11.29) [Escherichia coli K-12 ygiD]: L-dopa + O2 = 4-(L-alanin-3-yl)-2-hydroxy-cis,cis-muconate 6-semialdehyde
   note: subsequently R04598 or R04599; natural substrates
   ids: KEGG R02075,R08836; MetaCyc RXN-8460; BRENDA BR37128
- saccharopine dehydrogenase (NAD+, L-glutamate-forming) (EC 1.5.1.9) [Homo sapiens AASS; Mus musculus Aass; Arabidopsis thaliana LKR/SDH]: N6-(L-1,3-dicarboxypropyl)-L-lysine + NAD+ + H2O = L-glutamate + (S)-2-amino-6-oxohexanoate + NADH + H+
   note: natural substrates
   ids: KEGG R02313; MetaCyc 1.5.1.9-RXN; SABIO-RK 2273; BRENDA BR37178,BS261177
- saccharopine dehydrogenase (NAD+, L-lysine-forming) (EC 1.5.1.7) [Saccharomyces cerevisiae S288C LYS1]; saccharopine dehydrogenase (NADP+, L-lysine-forming) (EC 1.5.1.8) [Homo sapiens AASS; Mus musculus Aass; Arabidopsis thaliana LKR/SDH]: N6-(L-1,3-dicarboxypropyl)-L-lysine + NAD+ + H2O = L-lysine + 2-oxoglutarate + NADH + H+
   note: natural substrates
   ids: KEGG R00715; MetaCyc 1.5.1.7-RXN; SABIO-RK 1087; BRENDA BR37179
- phenylserine aldolase (EC 4.1.2.26); D-threonine aldolase (EC 4.1.2.42); low-specificity L-threonine aldolase (EC 4.1.2.48) [Saccharomyces cerevisiae S288C GLY1; Escherichia coli K-12 ltaE; Arabidopsis thaliana THA1, THA2]; L-threonine aldolase (EC 4.1.2.5); glycine hydroxymethyltransferase (EC 2.1.2.1) [Homo sapiens SHMT1, SHMT2; Mus musculus Shmt1, Shmt2; Saccharomyces cerevisiae S288C SHM2, SHM1; Escherichia coli K-12 glyA; Arabidopsis thaliana SHM4, SHM5, SHM6, SHM7, SHM1, SHM2, SHM3; Bacillus subtilis subsp. subtilis str. 168 glyA]: L-threonine = glycine + acetaldehyde
   note: natural substrates
   ids: KEGG R00751,R08195; MetaCyc 4.1.2.42-RXN,THREONINE-ALDOLASE-RXN; SABIO-RK 1110; BRENDA BR373,BR48467
- (1->4)-alpha-D-glucan 1-alpha-D-glucosylmutase (EC 5.4.99.15): 4-[(1->4)-alpha-D-glucosyl]n-1-D-glucose = 1-alpha-D-[(1->4)-alpha-D-glucosyl]n-1-alpha-D-glucopyranoside
   note: natural substrates, generic, polymer
   ids: KEGG R01824,R06243; MetaCyc 5.4.99.15-RXN; BRENDA BR38
- 3-Hydroxy-3-isohexenylglutaryl-CoA lyase (EC 4.1.3.26); hydroxymethylglutaryl-CoA lyase (EC 4.1.3.4) [Homo sapiens HMGCLL1, HMGCL; Mus musculus Hmgcll1, Hmgcl; Arabidopsis thaliana HMGCL; Bacillus subtilis subsp. subtilis str. 168 yngG]: 3-hydroxy-3-(4-methylpent-3-en-1-yl)glutaryl-CoA = 7-methyl-3-oxooct-6-enoyl-CoA + acetate
   note: natural substrates
   ids: KEGG R08090; MetaCyc 4.1.3.26-RXN; BRENDA BR387
- 3-dehydroquinate dehydratase (EC 4.2.1.10) [Saccharomyces cerevisiae S288C ARO1; Escherichia coli K-12 aroD; Arabidopsis thaliana EMB3004; Bacillus subtilis subsp. subtilis str. 168 aroD, yqhS]: 3-dehydroquinate = 3-dehydroshikimate + H2O
   note: natural substrates
   ids: KEGG R03084; MetaCyc 3-DEHYDROQUINATE-DEHYDRATASE-RXN; SABIO-RK 2924; BRENDA BR401
- phycoerythrobilin:ferredoxin oxidoreductase (EC 1.3.7.3): (3Z)-phycoerythrobilin + oxidized ferredoxin = 15,16-dihydrobiliverdin + reduced ferredoxin + 2 H+
   note: natural substrates, generic, protein
   ids: KEGG R05819; MetaCyc 1.3.7.3-RXN; BRENDA BR40343
- vomilenine reductase (EC 1.5.1.32): 1,2-dihydrovomilenine + NADP+ = vomilenine + NADPH + H+
   note: natural substrates
   ids: KEGG R05878; MetaCyc 1.5.1.32-RXN; BRENDA BR40354
- saccharopine dehydrogenase (NADP+, L-glutamate-forming) (EC 1.5.1.10) [Saccharomyces cerevisiae S288C LYS9]: N6-(L-1,3-dicarboxypropyl)-L-lysine + NADP+ + H2O = L-glutamate + (S)-2-amino-6-oxohexanoate + NADPH + H+
   note: natural substrates
   ids: KEGG R02315; MetaCyc RXN3O-127; BRENDA BR40355,BS287686
- phycocyanobilin:ferredoxin oxidoreductase (EC 1.3.7.5): (3Z)-phycocyanobilin + 4 oxidized ferredoxin = biliverdin IXalpha + 4 reduced ferredoxin
   note: natural substrates, generic, protein
   ids: KEGG R05817; MetaCyc 1.3.7.5-RXN; BRENDA BR40356
- phytochromobilin:ferredoxin oxidoreductase (EC 1.3.7.4) [Arabidopsis thaliana HY2]: (3Z)-phytochromobilin + oxidized ferredoxin = biliverdin IXalpha + reduced ferredoxin + 2 H+
   note: natural substrates, generic, protein
   ids: KEGG R03678; MetaCyc 1.3.7.4-RXN; BRENDA BR40357
- 15,16-dihydrobiliverdin:ferredoxin oxidoreductase (EC 1.3.7.2); phycoerythrobilin synthase (EC 1.3.7.6): 15,16-dihydrobiliverdin + oxidized ferredoxin = biliverdin IXalpha + reduced ferredoxin + 2 H+
   note: natural substrates, generic, protein
   ids: KEGG R05818; MetaCyc 1.3.7.2-RXN; BRENDA BR40359
- biliverdin reductase (EC 1.3.1.24) [Homo sapiens BLVRA; Mus musculus Blvra]: bilirubin + NADP+ = biliverdin + NADPH + H+
   note: NAD+ (see R02391); natural substrates
   ids: KEGG R02393; MetaCyc BILIVERDIN-REDUCTASE-RXN; SABIO-RK 2334; BRENDA BR40361,BS396611
- biliverdin reductase (EC 1.3.1.24) [Homo sapiens BLVRA; Mus musculus Blvra]: bilirubin + NAD+ = biliverdin + NADH + H+
   note: NADP+ (see R02393); natural substrates
   ids: KEGG R02391; MetaCyc BILIVERDIN-REDUCTASE-RXN_WOP; SABIO-RK 2333; BRENDA BR40361_WOP,BS396611_WOP
- imidazoleglycerol-phosphate dehydratase (EC 4.2.1.19) [Saccharomyces cerevisiae S288C HIS3; Escherichia coli K-12 hisB; Arabidopsis thaliana HISN5A, HISN5B; Bacillus subtilis subsp. subtilis str. 168 hisB]: D-erythro-1-(imidazol-4-yl)glycerol 3-phosphate = 3-(imidazol-4-yl)-2-oxopropyl phosphate + H2O
   note: natural substrates
   ids: KEGG R03457; MetaCyc IMIDPHOSDEHYD-RXN; BRENDA BR404
- 6-oxocineole dehydrogenase (EC 1.14.13.51): 6-oxocineole + NADPH + H+ + O2 = 1,6,6-trimethyl-2,7-dioxabicyclo[3.2.2]nonan-3-one + NADP+ + H2O
   note: natural substrates
   ids: KEGG R02995; MetaCyc 6-OXOCINEOLE-DEHYDROGENASE-RXN; BRENDA BR40414
- 5a,11a-dehydrotetracycline 5-monooxygenase (EC 1.14.13.234); anhydrotetracycline 6-monooxygenase (EC 1.14.13.38): Anhydrotetracycline + Oxygen + NADPH + H+ <=> 5a,11a-Dehydrotetracycline + NADP+ + H2O
   note: natural substrates
   ids: KEGG R04060; MetaCyc ANHYDROTETRACYCLINE-MONOOXYGENASE-RXN; BRENDA BR40419,BS462256
- trans-cinnamate 2-monooxygenase (EC 1.14.13.14); trans-cinnamate 4-monooxygenase (EC 1.14.14.91) [Arabidopsis thaliana CYP73A5]: trans-cinnamate + NADPH + H+ + O2 = 2-hydroxycinnamate + NADP+ + H2O
   note: natural substrates
   ids: KEGG R02254; MetaCyc TRANS-CINNAMATE-2-MONOOXYGENASE-RXN; SABIO-RK 8733; BRENDA BR40436
- gibberellin 2beta-dioxygenase (EC 1.14.11.13) [Arabidopsis thaliana GA2OX1, GA2OX2, GA2OX3, GA2OX4, GA2OX6, GA2OX7, GA2OX8]; gibberellin 3beta-dioxygenase (EC 1.14.11.15) [Arabidopsis thaliana GA3OX1, GA3OX2, GA3OX3, GA3OX4]: gibberellin 20 + 2-oxoglutarate + O2 = gibberellin 1 + succinate + CO2
   note: GA3OX1; natural substrates
   ids: KEGG R03009; MetaCyc RXN1F-170; SABIO-RK 8707; BRENDA BR40454
- hyoscyamine (6S)-dioxygenase (EC 1.14.11.11); 6beta-hydroxyhyoscyamine epoxidase (EC 1.14.20.13): (6S)-6beta-hydroxyhyoscyamine + 2-oxoglutarate + O2 = scopolamine + succinate + CO2 + H2O
   note: natural substrates
   ids: KEGG R03737; MetaCyc 6-BETA-HYDROXYHYOSCYAMINE-EPOXIDASE-RXN; SABIO-RK 3497; BRENDA BR40455
- hyoscyamine (6S)-dioxygenase (EC 1.14.11.11): L-hyoscyamine + 2-oxoglutarate + O2 = (6S)-hydroxyhyoscyamine + succinate + CO2
   note: natural substrates
   ids: KEGG R03812; MetaCyc HYOSCYAMINE-6-DIOXYGENASE-RXN; SABIO-RK 8992; BRENDA BR40457
- no enzyme assigned; chloride peroxidase (EC 1.11.1.10); catalase-peroxidase (EC 1.11.1.21) [Escherichia coli K-12 katG]; catalase (EC 1.11.1.6) [Homo sapiens CAT; Mus musculus Cat; Saccharomyces cerevisiae S288C CTA1, CTT1; Escherichia coli K-12 katE; Arabidopsis thaliana CAT1, CAT2, CAT3; Bacillus subtilis subsp. subtilis str. 168 katA, katE, katX, ydbD]; tyrosinase (EC 1.14.18.1) [Homo sapiens TYR; Mus musculus Tyr]: 2 H2O2 = O2 + 2 H2O
   note: natural substrates
   ids: KEGG R00009; MetaCyc CATAL-RXN,TRANS-RXN0-474; SABIO-RK 373; BRENDA BR40494
- tryptophan synthase (EC 4.2.1.20) [Saccharomyces cerevisiae S288C TRP5; Escherichia coli K-12 trpA, trpB; Arabidopsis thaliana TSB2, TRPA1, TSA1, TSB1; Bacillus subtilis subsp. subtilis str. 168 trpA, trpB]: L-serine + 1-C-(indol-3-yl)glycerol 3-phosphate = L-tryptophan + D-glyceraldehyde 3-phosphate + H2O
   note: multi-step reaction (see R02340+R00674); natural substrates, multi-step reaction
   ids: KEGG R02722; MetaCyc TRYPSYN-RXN; SABIO-RK 2612,8657; BRENDA BR405,BS1919,BS398923
- vellosimine dehydrogenase (EC 1.1.1.273): 10-deoxysarpagine + NADP+ = vellosimine + NADPH + H+
   note: natural substrates
   ids: KEGG R05827; MetaCyc 1.1.1.273-RXN; BRENDA BR40502
- squalene-hopanol cyclase (EC 4.2.1.129); squalene-hopene cyclase (EC 5.4.99.17): squalene + H2O = hopan-22-ol
   note: natural substrates
   ids: KEGG R07323; MetaCyc RXN-4961; SABIO-RK 6686; BRENDA BR40505
- copalyl diphosphate synthase (EC 5.5.1.12); ent-copalyl diphosphate synthase (EC 5.5.1.13) [Arabidopsis thaliana GA1]; syn-copalyl-diphosphate synthase (EC 5.5.1.14): geranylgeranyl diphosphate = (+)-copalyl diphosphate
   note: subsequently R05092; natural substrates
   ids: KEGG R02068,R06298,R06312; MetaCyc 5.5.1.13-RXN,RXN-4861,RXN-8528; BRENDA BR40507,BR44349,BS386478
- N-(5-amino-5-carboxypentanoyl)-L-cysteinyl-D-valine synthase (EC 6.3.2.26): 3 ATP + L-2-aminohexanedioate + L-cysteine + L-valine + H2O = 3 AMP + 3 diphosphate + N-[L-5-amino-5-carboxypentanoyl]-L-cysteinyl-D-valine
   note: multi-step reaction; natural substrates, multi-step reaction
   ids: KEGG R04870; MetaCyc 6.3.2.26-RXN; BRENDA BR40508
- deacetoxyvindoline 4-hydroxylase (EC 1.14.11.20): deacetoxyvindoline + 2-oxoglutarate + O2 = deacetylvindoline + succinate + CO2
   note: natural substrates
   ids: KEGG R05857; MetaCyc 1.14.11.20-RXN; BRENDA BR40516
- isopenicillin-N synthase (EC 1.21.3.1): N-[(5S)-5-amino-5-carboxypentanoyl]-L-cysteinyl-D-valine + O2 = isopenicillin N + 2 H2O
   note: multi-step reaction; natural substrates, multi-step reaction
   ids: KEGG R04872; MetaCyc 1.21.3.1-RXN; SABIO-RK 4514; BRENDA BR40531,BS394923
- berberine reductase (EC 1.5.1.31): (R)-canadine + 2 NADP+ = berberine + 2 NADPH + H+
   note: natural substrates
   ids: KEGG R07169; MetaCyc 1.5.1.31-RXN; BRENDA BR40534
- 1,2-dihydrovomilenine reductase (EC 1.3.1.73): 17-O-acetylnorajmaline + NADP+ = 1,2-dihydrovomilenine + NADPH + H+
   note: 1,2-dihydrovomilenine reductase; natural substrates
   ids: KEGG R05879; MetaCyc 1.3.1.73-RXN; BRENDA BR40540
- zeatin reductase (EC 1.3.1.69): dihydrozeatin + NADP+ = zeatin + NADPH + H+
   note: natural substrates
   ids: KEGG R05702; MetaCyc ZEATIN-REDUCTASE-RXN; BRENDA BR40541
- deacetoxycephalosporin-C synthase (EC 1.14.20.1): penicillin N + 2-oxoglutarate + O2 = deacetoxycephalosporin C + succinate + CO2 + H2O
   note: natural substrates
   ids: KEGG R05301; MetaCyc 1.14.20.1-RXN; SABIO-RK 4910; BRENDA BR40542
- loganate O-methyltransferase (EC 2.1.1.50): S-adenosyl-L-methionine + loganate = S-adenosyl-L-homocysteine + loganin
   note: irreversible; natural substrates
   ids: KEGG R03554; MetaCyc LOGANATE-O-METHYLTRANSFERASE-RXN; BRENDA BR40557
- methionine synthase (EC 2.1.1.13) [Homo sapiens MTR; Mus musculus Mtr; Escherichia coli K-12 metH]; 5-methyltetrahydropteroyltriglutamate-homocysteine S-methyltransferase (EC 2.1.1.14) [Saccharomyces cerevisiae S288C MET6; Escherichia coli K-12 metE; Arabidopsis thaliana MS1, MS2, MS3; Bacillus subtilis subsp. subtilis str. 168 metE]: 5-methyltetrahydropteroyltri-L-glutamate + L-homocysteine = tetrahydropteroyltri-L-glutamate + L-methionine
   note: natural substrates
   ids: KEGG R04405; MetaCyc HOMOCYSMET-RXN; BRENDA BR40568
- columbamine O-methyltransferase (EC 2.1.1.118): S-adenosyl-L-methionine + columbamine = S-adenosyl-L-homocysteine + palmatine
   note: natural substrates
   ids: KEGG R03721; MetaCyc 2.1.1.118-RXN; SABIO-RK 3482; BRENDA BR40576
- acetylserotonin O-methyltransferase (EC 2.1.1.4) [Homo sapiens ASMT; Mus musculus Asmt; Arabidopsis thaliana ASMT, OMT1]: S-adenosyl-L-methionine + N-acetylserotonin = S-adenosyl-L-homocysteine + melatonin
   note: natural substrates
   ids: KEGG R03130; MetaCyc ACETYLSEROTONIN-O-METHYLTRANSFERASE-RXN; SABIO-RK 2965; BRENDA BR40580
- 2alpha-hydroxytaxane 2-O-benzoyltransferase (EC 2.3.1.166): benzoyl-CoA + 10-deacetyl-2-debenzoylbaccatin III = CoA + 10-deacetylbaccatin III
   note: natural substrates
   ids: KEGG R06310; MetaCyc 2.3.1.166-RXN; BRENDA BR40586
- branched-chain-2-oxoacid decarboxylase (EC 4.1.1.72) [Saccharomyces cerevisiae S288C ARO10, PDC1, PDC5, PDC6, THI3]; indolepyruvate decarboxylase (EC 4.1.1.74) [Saccharomyces cerevisiae S288C ARO10, PDC1, PDC5, PDC6]; 4-hydroxyphenylpyruvate decarboxylase (EC 4.1.1.80) [Saccharomyces cerevisiae S288C ARO10]: 4-hydroxyphenylpyruvate = 4-hydroxyphenylacetaldehyde + CO2
   note: natural substrates
   ids: KEGG R03341; MetaCyc 4.1.1.80-RXN; BRENDA BR40592
- cystathionine beta-synthase (EC 4.2.1.22) [Homo sapiens CBS; Mus musculus Cbs; Saccharomyces cerevisiae S288C CYS4]; cysteine synthase (EC 2.5.1.47) [Saccharomyces cerevisiae S288C MET17, MCY1, HSU1; Escherichia coli K-12 cysK, cysM; Arabidopsis thaliana DES1, CYSC1, CYSD1, CYSD2, OASA1, OASC, OASB; Bacillus subtilis subsp. subtilis str. 168 cysK, ytkP]: L-serine + L-homocysteine = L-cystathionine + H2O
   note: multi-step reaction (hydro-lyase, L-homocysteine-lyase); natural substrates, multi-step reaction
   ids: KEGG R01289,R01290; MetaCyc CYSTATHIONINE-BETA-SYNTHASE-RXN; SABIO-RK 1504,1505; BRENDA BR406
- 3-isopropylmalate dehydratase (EC 4.2.1.33) [Saccharomyces cerevisiae S288C LEU1; Escherichia coli K-12 leuC, leuD; Arabidopsis thaliana IIL1, SSU2, SSU3, SSU1; Bacillus subtilis subsp. subtilis str. 168 leuC, leuD]; no enzyme assigned: (2R,3S)-3-isopropylmalate = 2-isopropylmaleate + H2O
   note: Catalyzes the isomerization between (2R,3S)-3-isopropylmalate and 3-hydroxy-4-methyl-3-carboxypentanoate, via the formation of (2S)-2 isopropylmaleate.; natural substrates
   ids: KEGG R03968,R04001; MetaCyc 3-ISOPROPYLMALISOM-RXN,RXN-8991; SABIO-RK 3704,3736; BRENDA BR413,BR49521,BS1964
- methanogen homoaconitase (EC 4.2.1.114); homoaconitate hydratase (EC 4.2.1.36) [Saccharomyces cerevisiae S288C LYS4]: (1R,2S)-1-hydroxybutane-1,2,4-tricarboxylate = (Z)-but-1-ene-1,2,4-tricarboxylate + H2O
   note: second step of two-step reaction (see R09720, R03444+R04371); Requires a |FRAME: CPD-7| for activity. In contrast to EC 4.2.1.36, |FRAME: ENZRXN-7008|, this enzyme can catalyze both the dehydration of |FRAME: HOMO-CIT| to form |FRAME: HOMO-CIS-ACONITATE| and the subsequent hydration reaction that forms |FRAME: HOMO-I-CIT|. In addition to |FRAME: HOMO-CIS-ACONITATE|, the enzyme can also catalyze the hydration of the physiological substrates |FRAME: CPD-152| and |FRAME: CPD-301| as well as the non-physiological substrate |FRAME: CPD-10749|. |FRAME: CIS-ACONITATE|, |FRAME: THREO-DS-ISO-CITRATE| and |FRAME: CPD-10745| cannot act as substrates, and |FRAME: CPD-150| and |FRAME: CPD-149| act as inhibitors of the enzyme |CITS: [18765671]|.; natural substrates
   ids: KEGG R04371; MetaCyc HOMOACONITATE-HYDRATASE-RXN; SABIO-RK 4067; BRENDA BR416
- 2-methylcitrate dehydratase (2-methyl-trans-aconitate forming) (EC 4.2.1.117); aconitate hydratase (EC 4.2.1.3) [Homo sapiens ACO1, ACO2; Mus musculus Aco1, Aco2; Saccharomyces cerevisiae S288C ACO1; Escherichia coli K-12 acnA, acnB, prpD; Arabidopsis thaliana ACO1, ACO2, ACO3; Bacillus subtilis subsp. subtilis str. 168 citB]; no enzyme assigned: citrate = cis-aconitate + H2O
   note: natural substrates
   ids: KEGG R01325; MetaCyc ACONITATEDEHYDR-RXN; SABIO-RK 268; BRENDA BR419
- dTDP-glucose 4,6-dehydratase (EC 4.2.1.46) [Escherichia coli K-12 rfbB, rffG; Bacillus subtilis subsp. subtilis str. 168 rfbB]; UDP-glucose 4,6-dehydratase (EC 4.2.1.76) [Homo sapiens TGDS; Mus musculus Tgds; Arabidopsis thaliana RHM1, RHM2, RHM3]: dTDP-alpha-D-glucose = dTDP-4-dehydro-6-deoxy-alpha-D-glucose + H2O
   note: natural substrates
   ids: KEGG R06513; MetaCyc DTDPGLUCDEHYDRAT-RXN; SABIO-RK 2648,8948; BRENDA BR425
- Isohexenylglutaconyl-CoA hydratase (EC 4.2.1.57): 3-Hydroxy-3-(4-methylpent-3-en-1-yl)glutaryl-CoA = 3-(4-methylpent-3-en-1-yl)pent-2-enedioyl-CoA + H2O
   note: natural substrates
   ids: KEGG R03493; MetaCyc ISOHEXENYLGLUTACONYL-COA-HYDRATASE-RXN; BRENDA BR435
- macrocin O-methyltransferase (EC 2.1.1.101): S-adenosyl-L-methionine + macrocin = S-adenosyl-L-homocysteine + tylosin
   note: macrocin-O-methyltransferase,TylF; natural substrates
   ids: KEGG R02858; MetaCyc MACROCIN-O-METHYLTRANSFERASE-RXN; BRENDA BR43860
- demethylmacrocin O-methyltransferase (EC 2.1.1.102): S-adenosyl-L-methionine + demethylmacrocin = S-adenosyl-L-homocysteine + macrocin
   note: demethylmacrocin-O-methyltransferase,TylE; natural substrates
   ids: KEGG R02859; MetaCyc DEMETHYLMACROCIN-O-METHYLTRANSFERASE-RXN; BRENDA BR43861
- caffeoyl-CoA O-methyltransferase (EC 2.1.1.104) [Arabidopsis thaliana At1g67980, At4g26220, CCOAOMT1]; tricin synthase (EC 2.1.1.175): S-adenosyl-L-methionine + caffeoyl-CoA = S-adenosyl-L-homocysteine + feruloyl-CoA
   note: natural substrates
   ids: KEGG R01942; MetaCyc CAFFEOYL-COA-O-METHYLTRANSFERASE-RXN; SABIO-RK 1995; BRENDA BR43863
- demethylsterigmatocystin 6-O-methyltransferase (EC 2.1.1.109): S-adenosyl-L-methionine + 6-demethylsterigmatocystin = S-adenosyl-L-homocysteine + sterigmatocystin + H+
   note: natural substrates
   ids: KEGG R03112; MetaCyc 2.1.1.109-RXN; BRENDA BR43868
- magnesium protoporphyrin IX methyltransferase (EC 2.1.1.11) [Arabidopsis thaliana CHLM]: S-adenosyl-L-methionine + magnesium protoporphyrin IX = S-adenosyl-L-homocysteine + magnesium protoporphyrin IX 13-methyl ester
   note: natural substrates
   ids: KEGG R04237; MetaCyc RXN-MG-PROTOPORPHYRIN-METHYLESTER-SYN; SABIO-RK 3947; BRENDA BR43869
- sterigmatocystin 8-O-methyltransferase (EC 2.1.1.110): S-adenosyl-L-methionine + sterigmatocystin = S-adenosyl-L-homocysteine + 8-O-methylsterigmatocystin
   note: natural substrates
   ids: KEGG R03111; MetaCyc 2.1.1.110-RXN; BRENDA BR43870
- anthranilate N-methyltransferase (EC 2.1.1.111): S-adenosyl-L-methionine + anthranilate = S-adenosyl-L-homocysteine + N-methylanthranilate
   note: natural substrates
   ids: KEGG R00984; MetaCyc ANTHRANILATE-N-METHYLTRANSFERASE-RXN; BRENDA BR43871
- polyprenyldihydroxybenzoate methyltransferase (EC 2.1.1.114) [Homo sapiens COQ3; Mus musculus Coq3; Saccharomyces cerevisiae S288C COQ3; Arabidopsis thaliana COQ3]: S-adenosyl-L-methionine + 3,4-dihydroxy-5-all-trans-polyprenylbenzoate = S-adenosyl-L-homocysteine + 3-methoxy-4-hydroxy-5-all-trans-polyprenylbenzoate
   note: general reaction (see R04711, n=5-9); natural substrates, generic, polymer
   ids: KEGG R08771; MetaCyc RXN-11757; BRENDA BR43874
- corydaline synthase (EC 2.1.1.147): S-adenosyl-L-methionine + palmatine + 2 NADPH + H+ = S-adenosyl-L-homocysteine + corydaline + 2 NADP+
   note: natural substrates
   ids: KEGG R07241; MetaCyc 2.1.1.147-RXN; BRENDA BR43878
- phosphatidylethanolamine N-methyltransferase (EC 2.1.1.17) [Homo sapiens PEMT; Mus musculus Pemt; Saccharomyces cerevisiae S288C CHO2, OPI3]: S-adenosyl-L-methionine + phosphatidylethanolamine = S-adenosyl-L-homocysteine + phosphatidyl-N-methylethanolamine
   note: natural substrates
   ids: KEGG R02056; MetaCyc 2.1.1.17-RXN; SABIO-RK 2073; BRENDA BR43883
- sterol 24-C-methyltransferase (EC 2.1.1.41) [Saccharomyces cerevisiae S288C ERG6; Arabidopsis thaliana SMT1]; cycloartenol 24-C-methyltransferase (EC 2.1.1.142); 24-methylenesterol C-methyltransferase (EC 2.1.1.143) [Arabidopsis thaliana SMT2, SMT3]: S-adenosyl-L-methionine + 5alpha-cholesta-8,24-dien-3beta-ol = S-adenosyl-L-homocysteine + 24-methylene-5alpha-cholest-8-en-3beta-ol
   note: natural substrates
   ids: KEGG R04427; MetaCyc RXN3O-178; SABIO-RK 4114; BRENDA BR43897
- putrescine N-methyltransferase (EC 2.1.1.53): S-adenosyl-L-methionine + putrescine = S-adenosyl-L-homocysteine + N-methylputrescine
   note: natural substrates
   ids: KEGG R01153; MetaCyc PUTRESCINE-N-METHYLTRANSFERASE-RXN; SABIO-RK 1394; BRENDA BR43902
- caffeate O-methyltransferase (EC 2.1.1.68) [Arabidopsis thaliana OMT1]; caffeoyl-CoA O-methyltransferase (EC 2.1.1.104) [Arabidopsis thaliana At1g67980, At4g26220, CCOAOMT1]: S-adenosyl-L-methionine + 3,4-dihydroxy-trans-cinnamate = S-adenosyl-L-homocysteine + 3-methoxy-4-hydroxy-trans-cinnamate
   note: natural substrates
   ids: KEGG R03366; MetaCyc RXN-1104; SABIO-RK 14976; BRENDA BR43911
- 5-hydroxyfuranocoumarin 5-O-methyltransferase (EC 2.1.1.69): S-adenosyl-L-methionine + a 5-hydroxyfurocoumarin = S-adenosyl-L-homocysteine + a 5-methoxyfurocoumarin
   note: natural substrates
   ids: KEGG R02882; MetaCyc 2.1.1.69-RXN,RXN-8448; BRENDA BR43912
- 8-hydroxyfuranocoumarin 8-O-methyltransferase (EC 2.1.1.70): S-adenosyl-L-methionine + 8-hydroxyfurocoumarin = S-adenosyl-L-homocysteine + 8-methoxyfurocoumarin
   note: natural substrates
   ids: KEGG R02982; MetaCyc 2.1.1.70-RXN,RXN-12092; BRENDA BR43913
- phosphatidyl-N-methylethanolamine N-methyltransferase (EC 2.1.1.71) [Homo sapiens PEMT; Mus musculus Pemt; Saccharomyces cerevisiae S288C OPI3; Arabidopsis thaliana PLMT]; phosphoethanolamine N-methyltransferase (EC 2.1.1.103) [Arabidopsis thaliana NMT1, NMT2, NMT3]; methylene-fatty-acyl-phospholipid synthase (EC 2.1.1.16); phosphatidylethanolamine N-methyltransferase (EC 2.1.1.17) [Homo sapiens PEMT; Mus musculus Pemt; Saccharomyces cerevisiae S288C CHO2, OPI3]: S-adenosyl-L-methionine + phosphatidyl-N-methylethanolamine = S-adenosyl-L-homocysteine + phosphatidyl-N-dimethylethanolamine
   note: subsequently R01320; natural substrates
   ids: KEGG R03424; MetaCyc 2.1.1.71-RXN; SABIO-RK 3222; BRENDA BR43914
-  (EC 2.1.1); caffeoyl-CoA O-methyltransferase (EC 2.1.1.104) [Arabidopsis thaliana At1g67980, At4g26220, CCOAOMT1]; flavonoid 3',5'-methyltransferase (EC 2.1.1.267); flavone 3'-O-methyltransferase (EC 2.1.1.42) [Arabidopsis thaliana OMT1]; caffeate O-methyltransferase (EC 2.1.1.68) [Arabidopsis thaliana OMT1]; quercetin 3-O-methyltransferase (EC 2.1.1.76); isoflavone 3'-O-methyltransferase (EC 2.1.1.B121); flavonoid 7-O-methyltransferase (EC 2.1.1.B75); flavone/flavonol 7-O-methyltransferase (EC 2.1.1.B76): S-adenosyl-L-methionine + 3,5,7,3',4'-pentahydroxyflavone = S-adenosyl-L-homocysteine + 3-methoxy-5,7,3',4'-tetrahydroxyflavone
   note: quercetin 3-O-methyltransferase; natural substrates
   ids: KEGG R02157; MetaCyc QUERCETIN-3-O-METHYLTRANSFERASE-RXN,RXN-13906,RXN-8262; SABIO-RK 14148,2136; BRENDA BR43918,BS319718,BS419594
- 3-methylquercetin 7-O-methyltransferase (EC 2.1.1.82): S-adenosyl-L-methionine + 5,7,3',4'-tetrahydroxy-3-methoxyflavone = S-adenosyl-L-homocysteine + 5,3',4'-trihydroxy-3,7-dimethoxyflavone
   note: 3-methylquercitin 7-O-methyltransferase; natural substrates
   ids: KEGG R05323; MetaCyc 2.1.1.82-RXN; BRENDA BR43923
- 3,7-dimethylquercetin 4'-O-methyltransferase (EC 2.1.1.83): S-adenosyl-L-methionine + 5,3',4'-trihydroxy-3,7-dimethoxyflavone = S-adenosyl-L-homocysteine + 5,3'-dihydroxy-3,7,4'-trimethoxyflavone
   note: 3,7-dimethylquercitin 4'-O-methyltransferase; natural substrates
   ids: KEGG R03456; MetaCyc 2.1.1.83-RXN; BRENDA BR43924
- tabersonine 16-O-methyltransferase (EC 2.1.1.94): S-adenosyl-L-methionine + 16-hydroxytabersonine = S-adenosyl-L-homocysteine + 16-methoxytabersonine
   note: Ref:1. J Plant Physiol 1986; 125: 147-156; natural substrates
   ids: KEGG R05885; MetaCyc 2.1.1.94-RXN; BRENDA BR43933
- tocopherol C-methyltransferase (EC 2.1.1.95) [Arabidopsis thaliana VTE4]: S-adenosyl-L-methionine + gamma-tocopherol = S-adenosyl-L-homocysteine + alpha-tocopherol
   note: natural substrates
   ids: KEGG R07236; MetaCyc TOCOPHEROL-O-METHYLTRANSFERASE-RXN; BRENDA BR43934
- 3-hydroxy-16-methoxy-2,3-dihydrotabersonine N-methyltransferase (EC 2.1.1.99): S-adenosyl-L-methionine + 3-hydroxy-16-methoxy-2,3-dihydrotabersonine = S-adenosyl-L-homocysteine + deacetoxyvindoline
   note: irreversible   Ref:1. DEVLIN Biochemistry 5th, p.805; natural substrates
   ids: KEGG R04013; MetaCyc 2.1.1.99-RXN; BRENDA BR43938
- ornithine carbamoyltransferase (EC 2.1.3.3) [Homo sapiens OTC; Mus musculus Otc; Saccharomyces cerevisiae S288C ARG3; Escherichia coli K-12 argI, argF; Arabidopsis thaliana OTC; Bacillus subtilis subsp. subtilis str. 168 argF]; putrescine carbamoyltransferase (EC 2.1.3.6); agmatine deiminase (EC 3.5.3.12) [Arabidopsis thaliana AIH]: carbamoyl phosphate + L-ornithine = phosphate + L-citrulline
   note: natural substrates
   ids: KEGG R01398; MetaCyc ORNCARBAMTRANSFER-RXN; SABIO-RK 98; BRENDA BR43950,BS140887
- scyllo-inosamine-4-phosphate amidinotransferase (EC 2.1.4.2): L-arginine + 1-amino-1-deoxy-scyllo-inositol 4-phosphate = L-ornithine + 1-guanidino-1-deoxy-scyllo-inositol 4-phosphate
   note: natural substrates
   ids: KEGG R03477; MetaCyc 2.1.4.2-RXN; BRENDA BR43956
- transketolase (EC 2.2.1.1) [Homo sapiens TKTL1, TKTL2, TKT; Mus musculus Tktl1, Tktl2, Tkt; Saccharomyces cerevisiae S288C TKL1, TKL2; Escherichia coli K-12 tktA, tktB; Arabidopsis thaliana TKL-1, TKL-2; Bacillus subtilis subsp. subtilis str. 168 tkt]; formaldehyde transketolase (EC 2.2.1.3): sedoheptulose 7-phosphate + D-glyceraldehyde 3-phosphate = D-ribose 5-phosphate + D-xylulose 5-phosphate
   note: TPP-dependent enzyme (see R06863+R06861); natural substrates
   ids: KEGG R01641; MetaCyc 1TRANSKETO-RXN; BRENDA BR43957,BS320211
- transketolase (EC 2.2.1.1) [Homo sapiens TKTL1, TKTL2, TKT; Mus musculus Tktl1, Tktl2, Tkt; Saccharomyces cerevisiae S288C TKL1, TKL2; Escherichia coli K-12 tktA, tktB; Arabidopsis thaliana TKL-1, TKL-2; Bacillus subtilis subsp. subtilis str. 168 tkt]; transaldolase (EC 2.2.1.2) [Homo sapiens TALDO1; Mus musculus Taldo1; Saccharomyces cerevisiae S288C TAL1, NQM1; Escherichia coli K-12 talA, talB; Bacillus subtilis subsp. subtilis str. 168 tal]: sedoheptulose 7-phosphate + D-glyceraldehyde 3-phosphate = D-erythrose 4-phosphate + D-fructose 6-phosphate
   note: natural substrates
   ids: KEGG R01827,R08575; MetaCyc TRANSALDOL-RXN; SABIO-RK 8744; BRENDA BR43958,BS409136
- amino-acid N-acetyltransferase (EC 2.3.1.1) [Homo sapiens NAGS; Mus musculus Nags; Saccharomyces cerevisiae S288C ARG7, ARG2; Escherichia coli K-12 argA; Arabidopsis thaliana At2g37500, NAGS1, NAGS2; Bacillus subtilis subsp. subtilis str. 168 argJ]; aspartate N-acetyltransferase (EC 2.3.1.17) [Homo sapiens ASPNAT; Mus musculus Aspnat]; phosphinothricin acetyltransferase (EC 2.3.1.183) [Bacillus subtilis subsp. subtilis str. 168 ywnH]; acetylglutamate kinase (EC 2.7.2.8) [Saccharomyces cerevisiae S288C ARG5,6; Escherichia coli K-12 argB; Arabidopsis thaliana NAGK; Bacillus subtilis subsp. subtilis str. 168 argB]; carbamoyl-phosphate synthase (ammonia) (EC 6.3.4.16) [Homo sapiens CPS1, CAD; Mus musculus Cps1, Cad; Saccharomyces cerevisiae S288C CPA2, URA2; Escherichia coli K-12 carB; Arabidopsis thaliana CARB; Bacillus subtilis subsp. subtilis str. 168 pyrAB, carB]: acetyl-CoA + L-glutamate = CoA + N-acetyl-L-glutamate
   note: natural substrates
   ids: KEGG R00259; MetaCyc N-ACETYLTRANSFER-RXN; SABIO-RK 764; BRENDA BR43962
- N6-hydroxylysine N-acetyltransferase (EC 2.3.1.102): acetyl-CoA + N6-hydroxy-L-lysine = CoA + N6-acetyl-N6-hydroxy-L-lysine
   note: natural substrates
   ids: KEGG R03168; MetaCyc N6-HYDROXYLYSINE-O-ACETYLTRANSFERASE-RXN; BRENDA BR43966
- deacetylvindoline O-acetyltransferase (EC 2.3.1.107): acetyl-CoA + deacetylvindoline = CoA + vindoline
   note: natural substrates
   ids: KEGG R03230; MetaCyc 2.3.1.107-RXN; SABIO-RK 3056; BRENDA BR43971
- shikimate O-hydroxycinnamoyltransferase (EC 2.3.1.133) [Arabidopsis thaliana HST]; rosmarinate synthase (EC 2.3.1.140); quinate O-hydroxycinnamoyltransferase (EC 2.3.1.99): 4-coumaroyl-CoA + shikimate = CoA + 4-coumaroylshikimate
   note: natural substrates
   ids: KEGG R02416; MetaCyc 2.3.1.133-RXN; SABIO-RK 2354; BRENDA BR43994
- glycerol-3-phosphate 1-O-acyltransferase (EC 2.3.1.15) [Homo sapiens GPAM, GPAT2, GPAT3, GPAT4; Mus musculus Gpam, Gpat2, Gpat3, Gpat4; Saccharomyces cerevisiae S288C SCT1, GPT2; Escherichia coli K-12 plsB, plsY; Arabidopsis thaliana GPAT1, GPAT2, GPAT3, GPAT5, GPAT7, GPAT8, GPAT9, ATS1]: an acyl-CoA + sn-glycerol 3-phosphate = CoA + a 1-acyl-sn-glycerol 3-phosphate
   note: natural substrates, generic
   ids: KEGG R00851; MetaCyc RXN-1381; BRENDA BR44007
- acridone synthase (EC 2.3.1.159): 3 malonyl-CoA + N-methylanthraniloyl-CoA = 4 CoA + 1,3-dihydroxy-N-methylacridone + 3 CO2 + H2O
   note: natural substrates
   ids: KEGG R07250; MetaCyc 2.3.1.159-RXN; SABIO-RK 9042; BRENDA BR44008
- vinorine synthase (EC 2.3.1.160): acetyl-CoA + 16-epivellosimine = CoA + vinorine
   note: natural substrates
   ids: KEGG R05876; MetaCyc 2.3.1.160-RXN; BRENDA BR44010
- taxadien-5alpha-ol O-acetyltransferase (EC 2.3.1.162): acetyl-CoA + taxa-4(20),11-dien-5alpha-ol = CoA + taxa-4(20),11-dien-5alpha-yl acetate
   note: natural substrates
   ids: KEGG R06307; MetaCyc 2.3.1.162-RXN; BRENDA BR44011
- 6-methylsalicylic-acid synthase (EC 2.3.1.165): acetyl-CoA + 3 malonyl-CoA + NADPH + H+ = 6-methylsalicylate + 4 CoA + 3 CO2 + NADP+ + H2O
   note: natural substrates
   ids: KEGG R07253; MetaCyc 2.3.1.165-RXN; BRENDA BR44013
- 10-deacetylbaccatin III 10-O-acetyltransferase (EC 2.3.1.167): acetyl-CoA + 10-deacetylbaccatin III = CoA + baccatin III
   note: natural substrates
   ids: KEGG R06311; MetaCyc 2.3.1.167-RXN; BRENDA BR44014
- serine O-acetyltransferase (EC 2.3.1.30) [Escherichia coli K-12 cysE; Arabidopsis thaliana SAT1, SAT2, SAT3, SAT4, SAT5; Bacillus subtilis subsp. subtilis str. 168 cysE]: acetyl-CoA + L-serine = CoA + O-acetyl-L-serine
   note: natural substrates
   ids: KEGG R00586; MetaCyc SERINE-O-ACETTRAN-RXN; SABIO-RK 986; BRENDA BR44030
- 5-aminolevulinate synthase (EC 2.3.1.37) [Homo sapiens ALAS2, ALAS1; Mus musculus Alas2, Alas1; Saccharomyces cerevisiae S288C HEM1]: succinyl-CoA + glycine = 5-aminolevulinate + CoA + CO2
   note: natural substrates
   ids: KEGG R00830; MetaCyc 5-AMINOLEVULINIC-ACID-SYNTHASE-RXN; BRENDA BR44037
- homoserine O-succinyltransferase (EC 2.3.1.46) [Escherichia coli K-12 metAS]: succinyl-CoA + L-homoserine = CoA + O-succinyl-L-homoserine
   note: natural substrates
   ids: KEGG R01777; MetaCyc HOMSUCTRAN-RXN; SABIO-RK 1870; BRENDA BR44047
- 1-acylglycerol-3-phosphate O-acyltransferase (EC 2.3.1.51) [Homo sapiens ABHD5, GPAT2, GPAT3, LCLAT1, MBOAT2, LPCAT1, LPCAT2, AGPAT1, AGPAT2, AGPAT3, AGPAT4, AGPAT5; Mus musculus Abhd5, Gpat2, Gpat3, Lclat1, Lpcat1, Lpcat2, Agpat1, Agpat2, Agpat3, Agpat4, Agpat5, Pnpla3; Saccharomyces cerevisiae S288C ALE1, ICT1, LOA1, SLC1; Escherichia coli K-12 plsC, yihG; Arabidopsis thaliana At4g24160, LPAT1, LPAT2, LPAT3, LPAT4, LPAT5, LPEAT1]: acyl-CoA + 1-acyl-sn-glycerol 3-phosphate = CoA + 1,2-diacyl-sn-glycerol 3-phosphate
   note: natural substrates, generic
   ids: KEGG R02241; MetaCyc RXN-1623; BRENDA BR44053
- 2-acylglycerol-3-phosphate O-acyltransferase (EC 2.3.1.52): acyl-CoA + 2-acyl-sn-glycerol 3-phosphate = CoA + 1,2-diacyl-sn-glycerol 3-phosphate
   note: natural substrates, generic
   ids: KEGG R02242; MetaCyc 2-ACYL2.3.1.15-RXN; BRENDA BR44054